Pathway figure: HIF-1 mediates metabolic responses to intratumoral hypoxia and oncogenic mutations
Paper: HIF-1 mediates metabolic responses to intratumoral hypoxia and oncogenic mutations. Gregg L. Semenza. J Clin Invest. 2013 Sep 3;123(9):3664-3671. PMC3754249, F2
Candidate Homo sapiens genes, from OCR of the figure and alias matching: LDHA, PDK1, ACLY, MAL, ACO2, ACO1, IDH2, IDH1, BNIP3, BNIP3L

Caption: (A) In well-oxygenated cells, glucose is metabolized to pyruvate, which is converted to acCoA by PDH for entry into the TCA cycle. Glucose-derived citrate is shuttled to the cytosol and converted to acCoA by ATP-citrate lyase (ACLY) for fatty acid synthesis. Glutamine is converted to αKG for entry into the TCA cycle. (B) In hypoxic cells, HIF-1 activates the transcription of several genes: (a) PDK1 and genes encoding other isoforms of PDH kinase, which phosphorylates and inactivates PDH; (b) LDHA, which converts pyruvate to lactate; (c) other glycolytic enzymes and glucose transporters to increase flux through the glycolytic pathway; and (d) BNIP3 and BNIP3L, which trigger mitochondrial selective autophagy. To compensate for the reduced flux of glucose to citrate, reductive carboxylation of glutamine generates cytosolic citrate for fatty acid synthesis. Note the change in direction of the reactions catalyzed by aconitase (ACO1, ACO2) and isocitrate dehydrogenase (IDH1, IDH2) under hypoxic conditions. Blue circles indicate proteins that are products of HIF-1 target genes. Fum, fumarate; Mal, malate; OAA, oxaloacetate; Succ, succinate; Succ-CoA, succinyl coenzyme A.
